phenoxy radical VIII (cpd23203) in ModelSEED biochemistry

formula C15H12O5, charge 0, mass 272.0; SMILES Oc1ccc(C(O)c2oc3cc(O)ccc3c2O)cc1; InChIKey OMXWUTKWUMJIIS-UHFFFAOYSA-N

Synonyms: 4',6-dihydroxy-2-(alpha-hydroxy-benzyl)coumaranone; 6-hydroxy-2-[hydroxy-(4-hydroxyphenyl)methyl]-1-benzofuran-3-one

MetaCyc CPD-12033

Formed in:
- phenoxy radical VI + Donor-H2 <=> H2O + Acceptor + phenoxy radical VIII (rxn42780)
Consumed in:
- H2O2 + phenoxy radical VIII => H2O + H+ + phenoxy radical VI (rxn21390, EC 1.11.2.-)
- phenoxy radical VIII => H2O + Hispidol (rxn21391)